Organism: Homo sapiens

Regulation collected from pathway and interaction resources:
1. ATM (Serine-protein kinase ATM) acts on [this gene product] [HPRD, PhosphoPoint; PMID 15680327]
2. ATR (Serine/threonine-protein kinase ATR) acts on [this gene product] [HPRD, PhosphoPoint; PMID 15680327]
3. UBE3A (Ubiquitin-protein ligase E3A) inhibits [this gene product] [SIGNOR; PMID 30020076]
4. AR (Androgen receptor) regulates transcription of [this gene product] [HTRIdb; PMID 20610535]

Intercellular roles and location: intracellular

Target: EEF1E1
Identifier: O43324
Protein name: Eukaryotic translation elongation factor 1 epsilon-1